Soat2 (MGI:MGI:1332226)
Organism: Mus musculus
Type: Gene Ontology causal activity model

Annotated activities:
- Soat2 acts causally upstream of or within cholesterol metabolic process [direct assay: PMID 9756919]
- Soat2 has sterol O-acyltransferase activity [direct assay: PMID 9756919]
Other statements:
- Soat2 (located in membrane) [direct assay: PMID 12077311]